MNXR161459: Phospholipid: diacylglycerol acyltransferase (16:1(9Z)/14:0/16:0)

Reaction: 1,2-Diacyl-sn-glycerol(16:1(9Z)/14:0) + Phosphatidylcholine(18:2(9Z,12Z)/16:0) = 1-18:2(9Z,12Z)-2-lysophosphatidylcholine + Triacylglycerol (16:1(9Z)/14:0/16:0)
Not balanced or not checked.
Compounds:
- 1,2-Diacyl-sn-glycerol(16:1(9Z)/14:0) (MNXM1091519; biggM:12dgr1619Z140)
- Phosphatidylcholine(18:2(9Z,12Z)/16:0) (MNXM1093779; biggM:pc182n6160)
- 1-18:2(9Z,12Z)-2-lysophosphatidylcholine (MNXM1091653; biggM:1agpc182)
- Triacylglycerol (16:1(9Z)/14:0/16:0) (MNXM1094186; biggM:tag1619Z140160)

The same reaction in each source database:
- BiGG PLDAGAT_HDE_MYRS_PALM_PC_8_c (Phospholipid: diacylglycerol acyltransferase (16:1(9Z)/14:0/16:0)): 1-18:2(9Z,12Z)-2-lysophosphatidylcholine + Triacylglycerol (16:1(9Z)/14:0/16:0) = 1,2-Diacyl-sn-glycerol(16:1(9Z)/14:0) + Phosphatidylcholine(18:2(9Z,12Z)/16:0)
